EC 3.1.11.1: exodeoxyribonuclease I (BRENDA) (part 3 of 4)
Reaction: Exonucleolytic cleavage in the 3'- to 5'- direction to yield nucleoside 5'-phosphates

Post-translational modification:
- phosphoprotein; Homo sapiens [Keijzers 2016]
- phosphoprotein (Exo1b is phosphorylated in response to inhibition of DNA synthesis signaling for the rapid degradation of the enzyme via the ubiquitin-proteasome pathway); Homo sapiens [El-Shemerly 2005]
- phosphoprotein (human exonuclease 1 is phosphorylated in response to agents stalling DNA replication. hEXO1 phosphorylation is ATR-dependent. hEXO1 is phosphorylated at nine basal sites and three additional sites are induced by hydroxyurea treatment); Homo sapiens [El-Shemerly 2008]
- ubiquitination; Homo sapiens [Keijzers 2016]

Variants:
- analysis of single- and multiple-point mutants reveals that mutation to Ala of the three hydroxyurea-induced sites of phosphorylation partially rescues hydroxyurea-dependent degradation of hEXO1 and additionally stabilizes the protein in non-treated cells; Homo sapiens [El-Shemerly 2008]
- construction of enzyme-deficient mutant mice which show a deficient humoral response and immunoglobulin switching defects, the mutant mice show altered patterns of somatic hypermutation, overview; Mus musculus [Bardwell 2004]
- exo1DELTA but not mlh1-E682A presents significant increase in canavanin-resistant mutant events. Mlh1-R547A exo1DELTA and mlh1-E682A exo1DELTA double mutants show that mlh1-R547A synergistically interacts with exo1DELTA, yielding high canavanin-resistant forward and Hom+ reversion mutation rates, whereas mlh1-E682A does not; Saccharomyces cerevisiae [Dherin 2009]
- generation of a mutant enzyme that is defective for the function of Exo1p in DNA mismatch repair due to disrupted interaction with Mlh1p, but still functional for post-replication repair; Saccharomyces cerevisiae [Tran 2007]
- in RecBCD+ cells, a mutated single-strand DNA 3'-5' exonuclease ExoI induces an increase in stationary-phase mutation. In sbcB15 cells, as in wild-type cells, these mutations partially require RecA, RecB, RecF, and expression of the LexA regulon. Absence of ExoI (DELTAxon) in wild-type or sbcC cells does not change significantly the stationary-phase mutation; Escherichia coli K-12 [Ramirez-Santos 2009]
- initiation of resection in exo1DELTA mutant cells is comparable to that in wild-type cells. In exo1DELTA sgs1DELTA double mutants, the Mre11-Rad50-Xrs2 complex together with Sae2 nuclease generate, in a stepwise manner, only few hundred nucleotides of ssDNA at the break, resulting in inefficient gene conversion and G2/M damage checkpoint arrest. Resection in sgs1DELTA exo1DELTA is limited to the vicinity of double-strand break ends and depends on the Mre11-Rad50-Xrs2 complex and Sae2. G2/M checkpoint arrest in response to a single double-strand break is impaired in sgs1D exo1D cells; Saccharomyces cerevisiae [Zhu 2008]
- mutant lacking RecJ, ExoI, ExoVII and ExoX exonucleases abolishes normal mismatch repair in vitro but confers only a modest increase in mutation rate; Escherichia coli [Viswanathan 2001]
- sensitivity of rad53 mutants to DNA-damaging agents can be almost completely suppressed by deletion of the EXO1 gene. Deletion of EXO1 also suppresses DNA replication fork instability in rad53 mutants. Deletion of EXO1 is completely ineffective in suppressing both the sensitivity and replication fork breakdown in mec1 mutants; Saccharomyces cerevisiae [Segurado 2008]
- switch junction position is altered in Exo1-/- mice; Mus musculus [Vallur 2008]
- the quadruple mutant lacking RecJ, ExoI, ExoVII and ExoX exonucleases and the triple mutant lacking RecJ, ExoI and ExoVII are characterized by sensitivity to the base analogous 2-aminopurine. The quadruple mutant displays a cold-sensitive phenotype and is unable to form colonies at 30°C on rich medium; Escherichia coli [Burdett 2001]
- various DNA damage phenotypes in response to camptothecin occur after siRNA-mediated downregulation of CtIP and EXO1; Homo sapiens [Eid 2010]
- when the exo1DELTA or the exo1-D173A nuclease mutations are combined with a rad50DELTA mutation, the frequency of large budded cells with a CRB following I-SceI induction increases to 80% or 65% with HO, induction of CRBs by HO-endonuclease is also increased in an exo1DELTA mutant; Saccharomyces cerevisiae [Nakai 2011]
- A153V (the mutation is associated with colorectal cancer and cancer of the small intestine); Homo sapiens [Keijzers 2018]
- D173A (inactive mutant, structure in complex with Ca2+, overview); Homo sapiens [Orans 2011]
- D173A (site-directed mutagenesis, the exo1-D173A mutant defective in nuclease activity is able to maintain crossing-over at wild-type levels in a number of genetic intervals. Exo1-D173A cells are able to maintain crossing-over despite reducedhDNAformation); Saccharomyces cerevisiae [Keelagher 2011]
- D173A (with either mutant D173A alone or both mutant D173A and BLM, nucleolytic degradation is undetectable. It competitively inhibits Exo1-BLM-mediated resection); Homo sapiens [Nimonkar 2008]
- D319A (does not alter the secondary structure significantly. 2-fold binding defect to the C terminus of ssDNA-binding protein relative to wild-type ExoI); Escherichia coli [Lu 2008]
- D368A (the exonuclease-deficient mutant is drastically impaired for 3'-to-5' exonuclease activity, with no activity detected even at high enzyme-to-DNA substrate ratios); Human alphaherpesvirus 1 [Lawler 2018]
- D405A (mutant enzyme loses 99.8% of DNA polymerizing activity and 90% of 3'->5' exonucleolytic activity); Pyrococcus furiosus [Komori 2000]
- D405E (mutant enzyme loses 95.8% of DNA polymerizing activity and 90% of 3'->5' exonucleolytic activity); Pyrococcus furiosus [Komori 2000]
- DELTAH672-S775 (mutant enzyme loses 99% of DNA polymerizing activity and 97% of 3'->5' exonucleolytic activity); Pyrococcus furiosus [Komori 2000]
- DELTAL717-S775 (mutant enzyme loses 97% of DNA polymerizing activity and 97% of 3'->5' exonucleolytic activity); Pyrococcus furiosus [Komori 2000]
- DELTAL746-S775 (mutant protein has DNA polymerizing activity with 2.3fold higher specific activity than that of the wild-type but retains only 10% of the 3'->5' exonucleolytic activity of the wild-type); Pyrococcus furiosus [Komori 2000]
- E109K (the mutation is associated with colorectal cancer); Homo sapiens [Keijzers 2018]
- E150A (does not alter the secondary structure significantly. 2fold enhanced binding to the C terminus of ssDNA-binding protein relative to wild-type ExoI); Escherichia coli [Lu 2008]
- E318A (does not alter the secondary structure significantly. 2fold enhanced binding to the C terminus of ssDNA-binding protein relative to wild-type ExoI); Escherichia coli [Lu 2008]
- E589K (the mutation is associated with gastric cancer, lung cancer, hepatocellular carcinoma, melanoma, and glioblastoma); Homo sapiens [Keijzers 2018]
- E670G (the mutation is associated with gastric cancer, breast cancer, oral cancer, lung cancer, melanoma, and glioblastoma); Homo sapiens [Keijzers 2018]
- F447A (abolishes binding to human MLH1); Saccharomyces cerevisiae [Dherin 2009]
- F448A (abolishes binding to human MLH1); Saccharomyces cerevisiae [Dherin 2009]
- F506A (substitution on the Mlh1 interacting protein box significantly weakens the interaction with MLH1 and has no impact on the interaction with MSH2 proteins); Homo sapiens [Dherin 2009]
- F506A/F507A (site-directed mutagenesis, the expression of the mutant interferes with S-phase distribution); Homo sapiens [Liberti 2011]
- F506A/F507A (substitution on the Mlh1 interacting protein box significantly weakens the interaction with MLH1 and has no impact on the interaction with MSH2 proteins); Homo sapiens [Dherin 2009]
- F507A (substitution on the Mlh1 interacting protein box significantly weakens the interaction with MLH1 and has no impact on the interaction with MSH2 proteins); Homo sapiens [Dherin 2009]
- K227A (does not alter the secondary structure significantly. Displays a 3fold binding defect to the C terminus of ssDNA-binding protein relative to wild-type ExoI); Escherichia coli [Lu 2008]
- L331A (does not alter the secondary structure significantly. Reduced binding to the C terminus of ssDNA-binding protein relative to wild-type ExoI); Escherichia coli [Lu 2008]
- N279S (the mutation is associated with breast cancer and pancreatic cancer); Homo sapiens [Keijzers 2018]
- P757L (the mutation is associated with colorectal cancer, pancreatic cancer, gastric cancer, breast cancer, oral cancer, lung cancer, and melanoma); Homo sapiens [Keijzers 2018]
- Q154A/Y157A (site-directed mutagenesis, the expression of the mutant interferes with S-phase distribution); Homo sapiens [Liberti 2011]
- Q285A/F288A (site-directed mutagenesis, the expression of the mutant interferes with S-phase distribution); Homo sapiens [Liberti 2011]
- Q311A (does not alter the secondary structure significantly. Displays modest 2fold binding defect to the C terminus of ssDNA-binding protein relative to wild-type ExoI); Escherichia coli [Lu 2008]
- R148A (does not alter the secondary structure significantly. Displays dramatically reduced binding to the C terminus of ssDNA-binding protein relative to wild-type ExoI); Escherichia coli [Lu 2008]
- R316A (does not alter the secondary structure significantly. Displays dramatically reduced binding to the C terminus of ssDNA-binding protein relative to wild-type ExoI); Escherichia coli [Lu 2008]
- R327A (does not alter the secondary structure significantly. Reduced binding to the C terminus of ssDNA-binding protein relative to wild-type ExoI); Escherichia coli [Lu 2008]
- R338A (does not alter the secondary structure significantly. Displays a 3fold binding defect to the C terminus of ssDNA-binding protein relative to wild-type ExoI); Escherichia coli [Lu 2008]
- R723G/R723S (the mutation is associated with gastric cancer, breast cancer, oral cancer, and lung cancer); Homo sapiens [Keijzers 2018]
- S445A (abolishes binding to human MLH1); Saccharomyces cerevisiae [Dherin 2009]
- S504A (substitution on the Mlh1 interacting protein box significantly weakens the interaction with MLH1 and has no impact on the interaction with MSH2 proteins); Homo sapiens [Dherin 2009]
- T439M (the mutation is associated with colorectal cancer); Homo sapiens [Keijzers 2018]
- Y207A (does not alter the secondary structure significantly. Displays dramatically reduced binding to the C terminus of ssDNA-binding protein relative to wild-type ExoI); Escherichia coli [Lu 2008]

Subunits:
- enzyme structure analysis, including pre-nick and post-nick DNA-binding region, and the active site; Homo sapiens [Orans 2011]
- the enzymes are component of the mismatch repair machinery, composition and function, overview; Escherichia coli, Homo sapiens [Surtees 2004]
- x * 120000, SDS-PAGE; Homo sapiens [Keijzers 2015]
- x * 92200, calculated from sequence; Oryza sativa [Furukawa 2008]
- dimer (2 * 70000, native PAGE); Escherichia coli [Ray 1974]
- heterotetramer (heterotetramer L2S2 with two large subunits (DP2) and two small subunits (DP1)); Pyrococcus horikoshii [Tang 2004]
- homotrimer; Pyrococcus horikoshii [Miyazono 2014]
- monomer; Escherichia coli [Breyer 2000]
- monomer (1 * 54000, X-ray crystallography); Escherichia coli [Busam 2008]
- monomer (1 * 55000, SDS-PAGE, gel filtration); Escherichia coli [Prasher 1983]
- monomer (1 * 72000, glycerol gradient centrifugation, SDS-PAGE); Escherichia coli [Mackay 1974]
- trimer (3 * 25596, calculated from sequence); Pyrococcus furiosus [Tori 2013]

Molecular weight:
- 140000 Da (native PAGE and SDS-PAGE, 85% of activity migrated as dimer, 15% as monomer); Escherichia coli [Ray 1974]
- 25596 Da (3 * 25596, calculated from sequence); Pyrococcus furiosus [Tori 2013]
- 43000 Da (gel filtration); Escherichia coli [Yajko 1974]
- 53170 Da (calculation from sequence of cDNA); Escherichia coli [Phillips 1987]
- 54000 Da (SDS-PAGE); Escherichia coli [Busam 2008]
- 55000 Da (SDS-PAGE); Escherichia coli [Brody 1985]
- 55000 Da (SDS-PAGE, gel filtration); Escherichia coli [Prasher 1983]
- 70000 Da (2 * 70000, native PAGE); Escherichia coli [Ray 1974]
- 72000 Da (glycerol gradient centrifugation, SDS-PAGE); Escherichia coli [Mackay 1974]
- 73400 Da (gel filtration); Pyrococcus furiosus [Tori 2013]
- 75000 Da (gel filtration); Pyrococcus horikoshii [Miyazono 2014]
- 92200 Da (x * 92200, calculated from sequence); Oryza sativa [Furukawa 2008]

pH optimum:
- 7.6 (assay at); Homo sapiens [Orans 2011, Vallur 2010a]
- 8 (assay at); Saccharolobus solfataricus, Pyrococcus furiosus, Pyrococcus horikoshii [Lou 2004, Komori 2000, Miyazono 2014]
- 8.5 (assay at); Escherichia coli [Korada 2013]
- 8.8 (assay at); Pyrococcus furiosus [Tori 2013]
- 9.2-9.8; Escherichia coli [Lehman 1966]
- 9.5; Escherichia coli [Ray 1974]

Temperature optimum:
- 37 °C (assay at); Homo sapiens, Escherichia coli [Orans 2011, Vallur 2010a, Korada 2013]
- 60 °C (the kcat/KM value is 4-fold to 10-fold higher at 60°C than at 37°C); Thermus thermophilus [Shimada 2010]
- 65 °C (assay at); Saccharolobus solfataricus, Pyrococcus horikoshii [Lou 2004, Lou 2003, Miyazono 2014]
- 74 °C (assay at); Pyrococcus furiosus [Komori 2000]

Temperature range:
- 25-37 °C (the enzyme has approximately a 2fold increase in enzymatic activity at 25°C and 30°C compared with 37°C); Homo sapiens [Keijzers 2015]

Thermal stability:
- 37 °C (the enzyme is inactive in reaction mixture after 10 min at 37°C); Homo sapiens [Keijzers 2015]

Stability:
- 30% loss of activity after sonification and storage for one day at 0°C; Escherichia coli [Yajko 1974]
- 50% loss of activity within one month when stored at 0°C or at -12°C; Escherichia coli [Lehman 1966, Lehman 1964]
- ultraviolet C radiation, ionizing radiation, cisplatin and methylnitronitrosoguanidine do not affect the stability of the enzyme; Homo sapiens [Keijzers 2016]

Storage:
- on ice, 0.02 M Tris-HCl pH 7.4, 1 mM beta-mercaptoethanol, 1 mM EDTA, 10% glycerol, 30% polyethylene glycol, 2 months; Escherichia coli [Ray 1974]

Crystal structure:
- by hanging-drop vapor-diffusion method, unbound ExoI, to 1.7 resolution. ExoI bound to the C terminus of ssDNA-binding protein, at 2.7 A resolution. Two C terminus ssDNA-binding proteins bind to adjacent sites on ExoI; Escherichia coli [Lu 2008]
- crystallization of recombinant wild-type native and selenomethionine-labeled enzyme, and of recombinant mutant D173A enzyme in complex with metal ions, X-ray diffraction structure determination and analysis at 2.5-3.4 A resolution, modelling; Homo sapiens [Orans 2011]
- hanging-drop vapour-diffusion method at room temperature, structure of ExoI in complex with a nucleotide product, thymidine 5'-monophosphate; Escherichia coli [Busam 2008]
- in complex with thymidine 5'-monophosphate, hanging drop vapour diffusion method, using 200 mM NaCl, 100 mM Tris-HCl pH 8.5, and 20% (w/v) PEG 8000; Escherichia coli [Busam 2008]
- purified enzyme in complex with four different ssDNA substrates, 5'-Cy5-dT13, 5'-Cy5-dA13, dA16 and dT13, hanging drop vapor diffusion, 0.002 ml of 10 mg/ml enzyme in 20 mM Tris, 1 mM DTT, 10 mM EDTA, pH 8.0, with a 1.2 molar excess of oligonucleotide, is mixed with 0.002 ml of reservoir solution containing 0.9-1.5M ammonium sulfate, 3.756.0% 2-propanol and 25% glycerol, 1 week, X-ray diffraction structure determination and analysis at 2.0-3.7 A resolution; Escherichia coli [Korada 2013]
- sitting drop vapor diffusion method, using 16% (w/v) PEG 4000, 0.1 M Tris pH 8.5, 0.2 M CaCl2; Bacillus subtilis [Redrejo-Rodriguez 2016]
- solubilization of the inclusion bodies is performed by the high-pressure refolding method and highly purified protein is subjected to crystallization by the sitting-drop vapour-diffusion method at 20°C. A crystal of PhoExo I is obtained in a reservoir solution consisting of 0.1 M Tris-HCl pH 8.9, 27% PEG 6000 and diffracts X-rays to 1.52 A resolution. The crystal of PhoExo I belong to space group H32, with unit-cell parameters a = b = 112.07, c = 202.28 A. The crystal contains two PhoExo I molecules in the asymmetric unit; Pyrococcus horikoshii [Miyazono 2014]
- X-ray structure determination; Escherichia coli [Breyer 2000]

Cloning:
- construction of a fusion gene encoding OsEXO1-sGFP fusion protein whose expression is regulated by the cauliflower mosaic virus 35S promoter. The fusion gene is transferred into onion epidermal cells by particle bombardment. When it is transiently expressed in onion cells, the green fluorescence is localized exclusively to the nucleus; Oryza sativa [Furukawa 2008]
- deletion mutants of sbcB, xthA and recBrecC genes; Escherichia coli [Bassett 1984]
- expressed in Escherichia coli BH110(DE3) cells; Bacillus subtilis [Redrejo-Rodriguez 2016]
- expressed in insect Sf9 cells; Homo sapiens [Vallur 2008]
- expression in Escherichia coli; Escherichia coli, Pyrococcus furiosus [Brody 1991, Phillips 1988, Phillips 1987, Genschel 2000, Brody 1986, Brody 1985, Prasher 1983, Tori 2013, Komori 2000]
- expression of hEXO1 in Spodoptera frugiperda Sf9 insect cells using the baculovirus vector system; Homo sapiens [Vallur 2010a]
- expression of proteins from large subunit DP2(1-100), large subunit DP2(792-1163), and small subunit DP1(1-200); Pyrococcus horikoshii [Tang 2004]
- into plasmid pcDNA3.1A(-), expressing a COOH-terminal His-Myc-tagged EXO1 protein; Homo sapiens [Dherin 2009]
- murine NIH3T3 cells are transiently cotransfected with plasmids expressing CFP-PCNA and YFP-hEXO1, expression of wild-type and mutant N-terminal YFP-tagged hEXO1 fusion proteins in Escherichia coli strain BL21(DE3), in vitro transcription translation of hEXO1, plasmid pcDNA3.1A/myc-His(-)A-hEXO1 expressing COOH-terminal his6 and myc epitope tagged hEXO1; Homo sapiens [Liberti 2011]
- mutation of the xon gene leads to a temperature sensitive enzyme; Escherichia coli [Yajko 1974]
- overexpression in Escherichia coli; Thermus thermophilus, Saccharolobus solfataricus [Shimada 2010, Lou 2004]
- overexpression of Escherichia coli exonuclease I in Deinococcus inhibits DNA double-strand break repair; Escherichia coli [Misra 2006]
- produced as inclusion bodies in Escherichia coli; Pyrococcus horikoshii [Miyazono 2014]
- recombinant expression of the His-tagged enzyme in Escherichia coli strain BL21(AI); Escherichia coli [Korada 2013]
- stable expression of GFP-tagged EXO1 in U2OS cells; Homo sapiens [Eid 2010]
- transgenic Deinococcus cells expressing exonuclease I functions of Escherichia coli show significant reduction in gamma radiation radioresistance, while the resistance to far-UV and hydrogen peroxide remains unaffected. The overexpression of Escherichia coli exonuclease I in Deinococcus inhibits DNA double-strand break repair; Escherichia coli [Misra 2006]

Purification:
- near homogeneity by chromatography steps; Escherichia coli [Lehman 1966, Lehman 1964]
- Ni-NTA agarose resin column chromatography; Escherichia coli [Busam 2008]
- overexpression in Escherichia coli, chromatography techniques, near homogeneity; Escherichia coli [Prasher 1983]
- Q-Sepharose column chromatography and HiTrap-heparin column chromatography; Bacillus subtilis [Redrejo-Rodriguez 2016]
- recombinant His-tagged enzyme from Escherichia coli strain BL21(AI) by nickel affinity chromatography and ultrafiltration; Escherichia coli [Korada 2013]
- Talon column chromatography and heparin column chromatography; Human alphaherpesvirus 1 [Lawler 2018]
- to homogeneitiy by affinity chromatography; Escherichia coli [Ray 1974]
- to homogeneity by chromatography steps; Escherichia coli [Yajko 1974]

Application:
- EXO1 can function as either an exonuclease or flap endonuclease on switch substrates. Model for exonuclease 1 function in class switch recombination, in which cleavage at activation-induced deaminase (AID)-initiated nicks produces gaps that become substrates for further attack by AID and subsequent repair; Homo sapiens [Vallur 2008]
- model for exonuclease 1 function in class switch recombination, in which cleavage at activation-induced deaminase (AID)-initiated nicks produces gaps that become substrates for further attack by AID and subsequent repair; Mus musculus [Vallur 2008]
- role of BLM and Exo1 in the initiation of recombinational DNA repair. Stimulation of DNA resection by human Exo1 is independent of BLM helicase activity and is, instead, mediated by an interaction between the two proteins. DNA ends resected by Exo1 and BLM are used by human Rad51, but not its yeast or bacterial counterparts, to promote homologous DNA pairing; Homo sapiens [Nimonkar 2008]
- analysis (an exonuclease I hydrolysis assay for evaluating G-quadruplex stabilization by small molecules); Escherichia coli [Yao 2007]
- drug development (inhibition of a newly synthesized fullerene-oligonucleotide conjugate against PCR-amplification of targeted DNA and the enzymatic activity of an engineered DNA enzyme, Exo I); Escherichia coli [Yang 2008]
- molecular biology (Exo1 plays an important role in the induction of apoptosis by unrepaired O6-methylguanines); Mus musculus [Klapacz 2009]

References:
[Brody 1991] Brody, R.S. Nucleotide positions responsible for the processivity of the reaction of exonuclease I with oligodeoxyribonucleotides (1991), Biochemistry, 30, 7072-7080.
[Phillips 1988] Phillips, G.J.; Prasher, D.C.; Kushner, S.R. Physical and biochemical characterization of cloned sbcB and xonA mutations from Escherichia coli K-12 (1988), J. Bacteriol., 170, 2089-2094.
[Phillips 1987] Phillips, G.J.; Kushner, S.R. Determination of the nucleotide sequence for the exonuclease I structural gene (sbcB) of Escherichia coli K12 (1987), J. Biol. Chem., 262, 455-459.
[Genschel 2000] Genschel, J.; Curth, U.; Urbanke, C. Interaction of E. coli single-stranded DNA binding protein (SSB) with exonuclease I. The carboxy-terminus of SSB is the recognition site for the nuclease (2000), Biol. Chem., 381, 183-192.
[Brody 1986] Brody, R.S.; Doherty, K.G.; Zimmermann, P.D. Processivity and kinetics of the reaction of exonuclease I from Escherichia coli with polydeoxyribonucleotides (1986), J. Biol. Chem., 261, 7136-7143.
[Brody 1985] Brody, R.S.; Doherty, K.G. Stereochemical course of hydrolysis of DNA by exonuclease I from Escherichia coli (1985), Biochemistry, 24, 2072-2076.
[Bassett 1984] Bassett, C.L.; Kushner, S.R. Exonucleases I, III, and V are required for stability of ColE1-related plasmids in Escherichia coli (1984), J. Bacteriol., 157, 661-664.
[Prasher 1983] Prasher, D.C.; Conarro L.; Kushner, S.R. Amplification and purification of exonuclease I from Escherichia coli (1983), J. Biol. Chem., 2558, 6340-6343.
[Mackay 1974] Mackay, V.; Linn, S. Molecular structure of exonuclease I from Escherichia coli B (1974), Biochim. Biophys. Acta, 349, 131-134.
[Ray 1974] Ray, R.K.; Reuben, R.; Molineux, I.; Gefter, M. The purification of exonuclease I from Escherichia coli by affinity chromatography (1974), J. Biol. Chem., 249, 5379-5381.
[Yajko 1974] Yajko, D.M.; Valentine, M.C.; Weiss, B. Mutants of Escherichia coli with altered deoxyribonucleases. II. Isolation and characterization of mutants for exonuclease I (1974), J. Mol. Biol., 85, 323-342.
[Lehman 1966] Lehman, I.R. Exonuclease I (phosphodiesterase) (I) from Escherichia coli (1966), Procedures in Nucleic Acid Research (Cantoni, G. L. , Davies, D. R. , eds. ), , 203-211.
[Lehman 1964] Lehman, I.R.; Nussbaum, A.L. The deoxyribonucleases of Escherichia coli. V. On the specificity of exonuclease I (phosphodiesterase) (1964), J. Biol. Chem., 239, 2628-2636.
[Viswanathan 2001] Viswanathan, M.; Burdett, V.; Baitinger, C.; Modrich, P.; Lovett, S.T. Redundant exonuclease involvement in Escherichia coli methyl-directed mismatch repair (2001), J. Biol. Chem., 276, 31053-31058.
[Breyer 2000] Breyer, W.A.; Matthews, B.W. Structure of Escherichia coli exonuclease I suggests how processivity is achieved (2000), Nat. Struct. Biol., 7, 1125-1128.
[Burdett 2001] Burdett, V.; Baitinger, C.; Viswanathan, M.; Lovett, S.T.; Modrich, P. In vivo requirement for RecJ, ExoVII, ExoI, and ExoX in methyl-directed mismatch repair (2001), Proc. Natl. Acad. Sci. USA, 98, 6765-6770.
[El-Shemerly 2005] El-Shemerly, M.; Janscak, P.; Hess, D.; Jiricny, J.; Ferrari, S. Degradation of human exonuclease 1b upon DNA synthesis inhibition (2005), Cancer Res., 65, 3604-3609.
[Surtees 2004] Surtees, J.A.; Alani, E. Replication factors license exonuclease I in mismatch repair (2004), Mol. Cell, 15, 164-166.
[Bardwell 2004] Bardwell, P.D.; Woo, C.J.; Wei, K.; Li, Z.; Martin, A.; Sack, S.Z.; Parris, T.; Edelmann, W.; Scharff, M.D. Altered somatic hypermutation and reduced class-switch recombination in exonuclease 1-mutant mice (2004), Nat. Immunol., 5, 224-229.
[Busam 2008] Busam, R.D. Structure of Escherichia coli exonuclease I in complex with thymidine 5-monophosphate (2008), Acta Crystallogr. Sect. D, 64, 206-210.
[Tran 2007] Tran, P.T.; Fey, J.P.; Erdeniz, N.; Gellon, L.; Boiteux, S.; Liskay, R.M. A mutation in EXO1 defines separable roles in DNA mismatch repair and post-replication repair (2007), DNA Repair, 6, 1572-1583.
[Misra 2006] Misra, H.S.; Khairnar, N.P.; Kota, S.; Shrivastava, S.; Joshi, V.P.; Apte, S.K. An exonuclease I-sensitive DNA repair pathway in Deinococcus radiodurans: a major determinant of radiation resistance (2006), Mol. Microbiol., 59, 1308-1316.
[Yao 2007] Yao, Y.; Wang, Q.; Hao, Y.; Tan, Z. An exonuclease I hydrolysis assay for evaluating G-quadruplex stabilization by small molecules (2007), Nucleic Acids Res., 35, e68/1-e68/9.
[El-Shemerly 2008] El-Shemerly, M.; Hess, D.; Pyakurel, A.K.; Moselhy, S.; Ferrari, S. ATR-dependent pathways control hEXO1 stability in response to stalled forks (2008), Nucleic Acids Res., 36, 511-519.
[Furukawa 2008] Furukawa, T.; Imamura, T.; Kitamoto, H.K.; Shimada, H. Rice exonuclease-1 homologue, OsEXO1, that interacts with DNA polymerase lambda and RPA subunit proteins, is involved in cell proliferation (2008), Plant Mol. Biol., 66, 519-531.
[Ramirez-Santos 2009] Ramirez-Santos, J.; Garcia-Mata, V.; Poggio, S.; Camarena, L.; Gomez-Eichelmann, M.C. Role of single-strand DNA 3-5 exonuclease ExoI and nuclease SbcCD in stationary-phase mutation in Escherichia coli K-12 (2009), Arch. Microbiol., 191, 185-190.
[Yang 2008] Yang, X.; Meng, X.; Li, B.; Chen, Z.; Zhao, D.; Tan, X.; Yu, Q. Inhibition of in vitro amplification of targeted DNA fragment and activity of exonuclease I by a fullerene-oligonucleotide conjugate (2008), Biologicals, 36, 223-226.
[Zhu 2008] Zhu, Z.; Chung, W.H.; Shim, E.Y.; Lee, S.E.; Ira, G. Sgs1 helicase and two nucleases Dna2 and Exo1 resect DNA double-strand break ends (2008), Cell, 134, 981-994.
[Segurado 2008] Segurado, M.; Diffley, J.F. Separate roles for the DNA damage checkpoint protein kinases in stabilizing DNA replication forks (2008), Genes Dev., 22, 1816-1827.
[Dherin 2009] Dherin, C.; Gueneau, E.; Francin, M.; Nunez, M.; Miron, S.; Liberti, S.E.; Rasmussen, L.J.; Zinn-Justin, S.; Gilquin, B.; Charbonnier, J.B.; Boiteux, S. Characterization of a highly conserved binding site of Mlh1 required for exonuclease I-dependent mismatch repair (2009), Mol. Cell. Biol., 29, 907-918.
[Vallur 2008] Vallur, A.C.; Maizels, N. Activities of human exonuclease 1 that promote cleavage of transcribed immunoglobulin switch regions (2008), Proc. Natl. Acad. Sci. USA, 105, 16508-16512.
[Nimonkar 2008] Nimonkar, A.V.; Ozsoy, A.Z.; Genschel, J.; Modrich, P.; Kowalczykowski, S.C. Human exonuclease 1 and BLM helicase interact to resect DNA and initiate DNA repair (2008), Proc. Natl. Acad. Sci. USA, 105, 16906-16911.
[Lu 2008] Lu, D.; Keck, J.L. Structural basis of Escherichia coli single-stranded DNA-binding protein stimulation of exonuclease I (2008), Proc. Natl. Acad. Sci. USA, 105, 9169-9174.
[Klapacz 2009] Klapacz, J.; Meira, L.B.; Luchetti, D.G.; Calvo, J.A.; Bronson, R.T.; Edelmann, W.; Samson, L.D. O6-methylguanine-induced cell death involves exonuclease 1 as well as DNA mismatch recognition in vivo (2009), Proc. Natl. Acad. Sci. USA, 106, 576-581.
[Shimada 2010] Shimada, A.; Masui, R.; Nakagawa, N.; Takahata, Y.; Kim, K.; Kuramitsu, S.; Fukui, K. A novel single-stranded DNA-specific 3'-5' exonuclease, Thermus thermophilus exonuclease I, is involved in several DNA repair pathways (2010), Nucleic Acids Res., 38, 5692-5705.
[Orans 2011] Orans, J.; McSweeney, E.A.; Iyer, R.R.; Hast, M.A.; Hellinga, H.W.; Modrich, P.; Beese, L.S. Structures of human exonuclease 1 DNA complexes suggest a unified mechanism for nuclease family (2011), Cell, 145, 212-223.
[Nakai 2011] Nakai, W.; Westmoreland, J.; Yeh, E.; Bloom, K.; Resnick, M.A. Chromosome integrity at a double-strand break requires exonuclease 1 and MRX (2011), DNA Repair, 10, 102-110.
[Keelagher 2011] Keelagher, R.E.; Cotton, V.E.; Goldman, A.S.; Borts, R.H. Separable roles for exonuclease I in meiotic DNA double-strand break repair (2011), DNA Repair, 10, 126-137.
[Liberti 2011] Liberti, S.E.; Andersen, S.D.; Wang, J.; May, A.; Miron, S.; Perderiset, M.; Keijzers, G.; Nielsen, F.C.; Charbonnier, J.B.; Bohr, V.A.; Rasmussen, L.J. Bi-directional routing of DNA mismatch repair protein human exonuclease 1 to replication foci and DNA double strand breaks (2011), DNA Repair, 10, 73-86.
[Eid 2010] Eid, W.; Steger, M.; El-Shemerly, M.; Ferretti, L.P.; Pena-Diaz, J.; Koenig, C.; Valtorta, E.; Sartori, A.A.; Ferrari, S. DNA end resection by CtIP and exonuclease 1 prevents genomic instability (2010), EMBO Rep., 11, 962-968.
[Vallur 2010a] Vallur, A.C.; Maizels, N. Complementary roles for exonuclease 1 and Flap endonuclease 1 in maintenance of triplet repeats (2010), J. Biol. Chem., 285, 28514-28519.
[Lou 2004] Lou, H.; Duan, Z.; Sun, T.; Huang, L. Cleavage of double-stranded DNA by the intrinsic 3-5 exonuclease activity of DNA polymerase B1 from the hyperthermophilic archaeon Sulfolobus solfataricus at high temperature (2004), FEMS Microbiol. Lett., 231, 111-117.
[Tori 2013] Tori, K.; Ishino, S.; Kiyonari, S.; Tahara, S.; Ishino, Y. A novel single-strand specific 3'-5' exonuclease found in the hyperthermophilic archaeon, Pyrococcus furiosus (2013), PLoS One, 8, e58497.
[Komori 2000] Komori, K.; Ishino, Y. Functional interdependence of DNA polymerizing and 3-->5 exonucleolytic activities in Pyrococcus furiosus DNA polymerase I (2000), Protein Eng., 13, 41-47.
[Lou 2003] Lou, H.; Duan, Z.; Huo, X.; Huang, L. Modulation of hyperthermophilic DNA polymerase activity by archaeal chromatin proteins (2003), J. Biol. Chem., 279, 127-132.
[Miyazono 2014] Miyazono, K.I.; Tsutsumi, K.; Ishino, Y.; Tanokura, M. Expression, high-pressure refolding, purification, crystallization and preliminary X-ray analysis of a novel single-strand-specific 3'-5' exonuclease PhoExo I from Pyrococcus horikoshii OT3 (2014), Acta Crystallogr. Sect. F, 70, 1076-1079.
[Korada 2013] Korada, S.K.; Johns, T.D.; Smith, C.E.; Jones, N.D.; McCabe, K.A.; Bell, C.E. Crystal structures of Escherichia coli exonuclease I in complex with single-stranded DNA provide insights into the mechanism of processive digestion (2013), Nucleic Acids Res., 41, 5887-5897.
[Tang 2004] Tang, X.; Shen, Y.; Matsui, E.; Matsui, I. Domain topology of the DNA polymerase D complex from a hyperthermophilic archaeon Pyrococcus horikoshii (2004), Biochemistry, 43, 11818-11827 .
[Redrejo-Rodriguez 2016] Redrejo-Rodriguez, M.; Vigouroux, A.; Mursalimov, A.; Grin, I.; Alili, D.; Koshenov, Z.; Akishev, Z.; Maksimenko, A.; Bissenbaev, A.; Matkarimov, B.; Saparbaev, M.; Ishchenko, A.; Morera, S. Structural comparison of AP endonucleases from the exonuclease III family reveals new amino acid residues in human AP endonuclease 1 that are involved in incision of damaged DNA (2016), Biochimie, 128-129, 20-33 .
[Keijzers 2015] Keijzers, G.; Bohr, V.A.; Rasmussen, L.J. Human exonuclease 1 (EXO1) activity characterization and its function on flap structures (2015), Biosci. Rep., 35, e00206 .
[Keijzers 2016] Keijzers, G.; Liu, D.; Rasmussen, L. Exonuclease 1 and its versatile roles in DNA repair (2016), Crit. Rev. Biochem. Mol. Biol., 51, 440-451 .
[Keijzers 2018] Keijzers, G.; Bakula, D.; Petr, M.A.; Madsen, N.G.K.; Teklu, A.; Mkrtchyan, G.; Osborne, B.; Scheibye-Knudsen, M. Human exonuclease 1 (EXO1) regulatory functions in DNA replication with putative roles in cancer (2018), Int. J. Mol. Sci., 20, E74 .
[Lawler 2018] Lawler, J.L.; Mukherjee, P.; Coen, D.M. Herpes simplex virus 1 DNA polymerase RNase H activity acts in a 3'-to-5' direction and is dependent on the 3'-to-5' exonuclease active site (2018), J. Virol., 92, e01813-17 .